Curated chemical-gene interactions, Comparative Toxicogenomics Database
Organism: Caenorhabditis elegans

Interactions in context:
- SER-7 protein results in increased susceptibility to the compound (PMID 20739712)

Compound: Citalopram (MeSH D015283)
